Regulon: Cobalamin regulon
Organism: Clostridium sp. OhILAs
Source: RegPrecise 3
Regulator type: RNA regulatory element
Size: 43 genes in 8 operons
Method: comparative genomics reconstruction; positions are relative to the first gene's start codon
Biological process: Cobalamin biosynthesis
Effector: Adenosylcobalamin
Regulator family: RF00174
Regulog: Cobalamin - Clostridiaceae

Regulated operons:
- cbiM-cbiN-cbiQ-cbiO-cbiC-cbiD-cbiE-cbiT-cbiF-cbiG-cbiH-cbiJ-cbiL. Element: GTAAATAAGAAGCAT... at -432 (score 121.8). Genes: cbiM (Clos_1011): Substrate-specific component CbiM of cobalt ECF transporter; cbiN (Clos_1012): Additional substrate-specific component CbiN of cobalt ECF transporter; cbiQ (Clos_1013): Transmembrane component CbiQ of energizing module of cobalt ECF transporter; cbiO (Clos_1014): ATPase component CbiO of energizing module of cobalt ECF transporter; cbiC (Clos_1015): Cobalt-precorrin-8x methylmutase (EC 5.4.1.2); cbiD (Clos_1016): Cobalt-precorrin-6 synthase, anaerobic; cbiE (Clos_1017): Cobalt-precorrin-6y C5-methyltransferase (EC 2.1.1.-); cbiT (Clos_1018): Cobalt-precorrin-6y C15-methyltransferase [decarboxylating] (EC 2.1.1.-); cbiF (Clos_1019): Cobalt-precorrin-4 C11-methyltransferase (EC 2.1.1.133); cbiG (Clos_1020): Cobalamin biosynthesis protein CbiG; cbiH (Clos_1021): Cobalt-precorrin-3b C17-methyltransferase; cbiJ (Clos_1022): Cobalt-precorrin-6x reductase (EC 1.3.1.54); cbiL (Clos_1023): Cobalt-precorrin-2 C20-methyltransferase (EC 2.1.1.130).
- btuF1-btuC1-btuD1. Element: TGAATATCAAAGTAT... at -340 (score 107.5). Genes: btuF1 (Clos_0948): Vitamin B12 ABC transporter, B12-binding component BtuF; btuC1 (Clos_0949): Vitamin B12 ABC transporter, permease component BtuC; btuD1 (Clos_0950): Vitamin B12 ABC transporter, ATPase component BtuD.
- btuF-btuC-btuD. Element: ACGAATTCAATATAG... at -313 (score 116.3). Genes: btuF (Clos_0915): Vitamin B12 ABC transporter, B12-binding component BtuF; btuC (Clos_0916): Vitamin B12 ABC transporter, permease component BtuC; btuD (Clos_0917): Vitamin B12 ABC transporter, ATPase component BtuD.
- cbiA-cbiP. Element: AATTTGGAAGCTGGG... at -309 (score 57.4). Genes: cbiA (Clos_0862): Cobyrinic acid A,C-diamide synthase; cbiP (Clos_0863): Cobyric acid synthase.
- cbiB-cobD-cobU-cobS-cobC-cblT-cblS. Element: ACAAATTAAATAGTT... at -319 (score 118.4). Genes: cbiB (Clos_2212): Adenosylcobinamide-phosphate synthase; cobD (Clos_2211): L-threonine 3-O-phosphate decarboxylase (EC 4.1.1.81); cobU (Clos_2210): Adenosylcobinamide-phosphate guanylyltransferase (EC 2.7.7.62); cobS (Clos_2209): Cobalamin synthase; cobC (Clos_2208): Alpha-ribazole-5'-phosphate phosphatase (EC 3.1.3.73); cblT (Clos_2207): Substrate-specific component CblT of predicted B12-regulated ECF transporter for dimethylbenzimidazole; cblS (Clos_2206): Predicted alpha-ribazole-5-phosphate synthase CblS for cobalamin biosynthesis.
- btuF-btuC-cobN-chlI-chlD. Element: ATAAAATATTTAAAA... at -297 (score 48.7). Genes: btuF (Clos_2330): Vitamin B12 ABC transporter, B12-binding component BtuF; btuC (Clos_2329): Vitamin B12 ABC transporter, permease component BtuC; cobN (Clos_2328): Cobalt chelatase CobN subunit; chlI (Clos_2327): Cobalt chelatase ChiI subunit; chlD (Clos_2326): Cobalt chelatase ChiD subunit.
- THA_169-sucC-sucD-Clos_0625. Element: TAAATAGAATGACCA... at -356 (score 106.1). Genes: THA_169 (Clos_0622): YidE/YbjL duplication; sucC (Clos_0623): Succinyl-CoA ligase [ADP-forming] beta chain (EC 6.2.1.5); sucD (Clos_0624): Succinyl-CoA ligase [ADP-forming] alpha chain (EC 6.2.1.5); Clos_0625: Phytochrome-like protein; Cph2.
- btuF-btuC-btuD-Clos_0321-Clos_0322-cbiK. Element: AAATGAATACATTTT... at -343 (score 126). Genes: btuF (Clos_0318): Vitamin B12 ABC transporter, B12-binding component BtuF; btuC (Clos_0319): Vitamin B12 ABC transporter, permease component BtuC; btuD (Clos_0320): Vitamin B12 ABC transporter, ATPase component BtuD; Clos_0321: ABC transporter ATP-binding protein; Clos_0322: ABC transporter, permease protein; cbiK (Clos_0323): Sirohydrochlorin cobaltochelatase CbiK (EC 4.99.1.3) / Cobalt-precorrin-2 C20-methyltransferase (EC 2.1.1.130).
